Cyanidin 3-O-(beta-D-xylosyl-(1->2)-beta-D-galactoside)
KEGG compound C20468

Properties:
- Formula: C26H29O15
- Exact mass: 581.1506
- Mol weight: 581.50

Reactions:
- UDP-D-xylose + Cyanidin 3-O-galactoside <=> UDP + Cyanidin 3-O-(beta-D-xylosyl-(1->2)-beta-D-galactoside) (R10257, EC 2.4.2.50)

Classification:
- Lipids > PK  Polyketides > PK12 Flavonoids > PK1201 Anthocyanidins

Cross-references:
- PubChem: 163312205
- LIPIDMAPS: LMPK12010096
